Reduced, Maturation inducing steroid, plasma leads to Reduced, Maturation inducing steroid receptor signalling, oocyte
Key event relationship 693, AOP-Wiki
Upstream event: Reduced, Maturation inducing steroid, plasma
Downstream event: Reduced, Maturation inducing steroid receptor signalling, oocyte

Part of:
- Cyclooxygenase inhibition leading to reproductive dysfunction via interference with meiotic prophase I /metaphase I transition (AOP 102)
- Cyclooxygenase inhibition leading to reproductive dysfunction via interference with spindle assembly checkpoint (AOP 103)